MOV10 (Mov10, Moloney leukemia virus 10, homolog (mouse))
Signalling relations curated in SPIKE. Organism: Homo sapiens.

Upstream: ATM regulates (effect not stated) MOV10 by phosphorylation [Matsuoka 2007, PMID 17525332]
Interacts with: PUF60 (IP) [PMID 17353931]; ATG12 (Y2H) [PMID 17145710, 17353931]